hexanoyl-1,3,6,8-tetrahydroxy-anthraquinone (cpd22582) in ModelSEED biochemistry

formula C20H17O7, charge -1, mass 370.0; SMILES CCCCCC(=O)c1c(O)cc2c(c1O)C(=O)c1c(O)cc([O-])cc1C2=O; InChIKey XIJDBHLQUYAZJI-UHFFFAOYSA-M

Synonyms: 2-Hexanoyl-1,3,6,8-tetrahydroxy-9,10-anthraquinone; 2-hexanoyl-1,3,6,8-tetrahydroxy-9,10-anthraquinone; 6-hexanoyl-4,5,7-trihydroxy-9,10-dioxo-9,10-dihydroanthracen-2-olate; Norsolorinate; Norsolorinic acid; hexanoyl-1,3,6,8-tetrahydroxyanthraquinone; norsolorinate; norsolorinic acid

KEGG C20452; MetaCyc CPD-10162; ChEBI 71533

Formed in:
- O2 + norsolorinate anthrone => H2O + hexanoyl-1,3,6,8-tetrahydroxy-anthraquinone (rxn22001, EC 1.13.12.20)
Consumed in:
- 2 H+ + hexanoyl-1,3,6,8-tetrahydroxy-anthraquinone + NADH-P-OR-NOP <=> (1'S)-averantin + NAD-P-OR-NOP (rxn25602)
- NADPH + 2 H+ + hexanoyl-1,3,6,8-tetrahydroxy-anthraquinone <=> NADP + (1'S)-averantin (rxn37421, EC 1.1.1.349)
- NADH + 2 H+ + hexanoyl-1,3,6,8-tetrahydroxy-anthraquinone <=> NAD + (1'S)-averantin (rxn37422)